A lipid-related gene of Arabidopsis thaliana (LIPID MAPS Proteome Database).

EC Number: 5.3.3.5
Summary: C-8 sterol isomerase
Catalytic Activity: 5-alpha-cholest-7-en-3-beta-ol = 5-alpha- cholest-8-en-3-beta-ol.
Function: Catalyzes the conversion of Delta(8)-sterols to their corresponding Delta(7)-isomers. {ECO:0000250}.
Pathway: Steroid biosynthesis; sterol biosynthesis.
Similarity: Belongs to the EBP family. {ECO:0000305}.
Subcellular Location: Endoplasmic reticulum membrane {ECO:0000250}; Multi-pass membrane protein {ECO:0000250}.
KEGG pathways: Biosynthesis of secondary metabolites; Metabolic pathways; Steroid biosynthesis
Reactome pathways: Cholesterol biosynthesis
GO function: C-8 sterol isomerase activity (IMP); cholestenol delta-isomerase activity (IEA)
GO process: regulation of gene silencing by miRNA (IMP); sterol biosynthetic process (TAS)
GO component: endoplasmic reticulum (IEA); integral component of membrane (IEA); plasma membrane (IDA)
Domains: Emopamil-binding protein

Name of this entry: HYD1, probable 3-beta-hydroxysteroid-Delta(8),Delta(7)-isomerase (Arabidopsis thaliana).